CSRP3 (cysteine and glycine-rich protein 3 (cardiac LIM protein))
Signalling relations curated in SPIKE. Organism: Homo sapiens.

- Interacts with: NHLH1 (IP) [PMID 16189514]; ACTN1 (IP) [PMID 16713569]